Pathway: fatty acid metabolism
Organism: Dictyostelium discoideum (Social amoeba)

Class: Lipid metabolism

Member: Putative phytanoyl-CoA dioxygenase, gene DDB_G0349042, UniProt P0DPA0, EC 1.14.11.18
  phytanoyl-CoA + 2-oxoglutarate + O2 = 2-hydroxyphytanoyl-CoA + succinate + CO2 [RHEA:16065]
  Cofactors: Fe cation, L-ascorbate
  Function: Converts phytanoyl-CoA to 2-hydroxyphytanoyl-CoA.
  Evidence for the pathway: by similarity
